Familial carpal tunnel syndrome
KEGG disease H00798
Category: Nervous system disease

Carpal tunnel syndrome is an entrapment neuropathy of the median nerve characterized by paresthesias in the district of the median nerve. Familial carpal tunnel syndrome is an extremely rare form with bilateral symptom that is frequently associated with inherited systemic disorders such as mucopolysaccharidosis, mucolipidosis, amyloidosis, collagen vascular disease or hereditary liability to pressure palsies. The cause of the disease is the compression of the median nerve by thickened transverse carpal ligament. Mutations in transthyretin, a gene that plays a role in deposition of amyloid, have been reported.

Genes:
  (CTS1) TTR (transthyretin)
  (CTS2) COMP (cartilage oligomeric matrix protein)

Pathways:
  Cytoskeleton in muscle cells (hsa04820)

Networks:
  Cytoskeleton in muscle cells (nt06539)

Classification:
  Human diseases in ICD-11 classification > 08 Diseases of the nervous system > Disorders of nerve root, plexus or peripheral nerves > Mononeuropathy > 8C10  Mononeuropathies of upper limb
  Pathway-based classification of diseases > Cellular process > nt06539  Cytoskeleton in muscle cells

Cross-references:
  ICD-11: 8C10.0
  MeSH: D002349
  OMIM: 115430 619161

References:
  Vadasz AG et al. Familial autosomal-dominant carpal tunnel syndrome presenting in a 5-year-old-case report and review of the literature. PMID:9052822
  Stoll C and Maitrot D. Autosomal dominant carpal tunnel syndrome. Clin Genet 54:345-8 (1998) PMID:9831348
  Senel S et al. Familial primary carpal tunnel syndrome with possible skipped generation. Eur J Pediatr 169:453-5 (2010) doi:10.1007/s00431-009-1055-4
  Murakami T et al. Familial carpal tunnel syndrome due to amyloidogenic transthyretin His 114 variant. Neurology 44:315-8 (1994) PMID:8309582 [CTS1]
  Li C et al. Mutations in COMP cause familial carpal tunnel syndrome. Nat Commun 11:3642 (2020) PMID:32686688 [CTS2]
